C1c-C5a:*-*:C1c+C2y+O1a-C1c+C2y+O5a
KEGG reaction class RC00823 (atom-type changes at the reaction centre, the different atoms and the matched atoms)

[Substrate-product pairs]
Sepiapterin / 7,8-Dihydrobiopterin
Sepiapterin / L-threo-7,8-Dihydrobiopterin

[Reactions]
7,8-Dihydrobiopterin + NADP+ <=> Sepiapterin + NADPH + H+ (R02975)
L-threo-7,8-Dihydrobiopterin + NADP+ <=> Sepiapterin + NADPH + H+ (R09989)

[Pathways]
Folate biosynthesis (rn00790)
Metabolic pathways (rn01100)

[Orthologs]
sepiapterin reductase [EC:1.1.1.153] (K00072)
carbonyl reductase 1 [EC:1.1.1.184 1.1.1.189 1.1.1.197] (K00079)
sepiapterin reductase [EC:1.1.1.325] (K17745)
